Sac3p/Thp1p complex
Organism: Saccharomyces cerevisiae S288C
Source: CYC2008 curated catalogue

Subunits:
- SAC3
- THP1

Method: Affinity Capture-Western
References: PMID 12411502